One lipid class (a kind of Ceramide (d18:1(4E))), from SwissLipids.
SMILES: CCCCCCCCCCCCCC=C[C@@H](O)[C@H](CO)NC(=O)C(O)[*]

The entry described above is 2-hydroxyacyl-sphing-4-enine.